hexadecanoyl phosphate + sn-glycerol 3-phosphate = 1-hexadecanoyl-sn-glycero-3-phosphate + phosphate
Rhea reaction RHEA:54968

Left side:
- hexadecanoyl phosphate [hexadecanoyl phosphate(2−)]: CHEBI:138436; formula C16H31O5P, charge -2; SMILES CCCCCCCCCCCCCCCC(=O)OP(=O)([O-])[O-]
- sn-glycerol 3-phosphate [sn-glycerol 3-phosphate(2−)]: CHEBI:57597; formula C3H7O6P, charge -2; SMILES O=P([O-])([O-])OC[C@H](O)CO
Right side:
- 1-hexadecanoyl-sn-glycero-3-phosphate [1-palmitoyl-sn-glycerol 3-phosphate(2−)]: CHEBI:57518; formula C19H37O7P, charge -2; SMILES CCCCCCCCCCCCCCCC(=O)OC[C@@H](O)COP(=O)([O-])[O-]
- phosphate [hydrogenphosphate]: CHEBI:43474; formula HO4P, charge -2; SMILES O=P([O-])([O-])O
Reaction SMILES (left to right): CCCCCCCCCCCCCCCC(=O)OP(=O)([O-])[O-].O=P([O-])([O-])OC[C@H](O)CO>>CCCCCCCCCCCCCCCC(=O)OC[C@@H](O)COP(=O)([O-])[O-].O=P([O-])([O-])O
Status: approved, chemically balanced.
Specific form of: an acyl phosphate + sn-glycerol 3-phosphate = a 1-acyl-sn-glycero-3-phosphate + phosphate (RHEA:34075)

Enzymes curated in Swiss-Prot (1 proteins, 1 organisms):
- Streptococcus pneumoniae (strain ATCC BAA-255 / R6): plsY, Glycerol-3-phosphate acyltransferase (P0A4Q0; physiological direction left-to-right; experimental; PMID:16949372)

Literature: PMID:16949372
